ILDR2
Organism: Homo sapiens
Identifier: Q71H61
Protein name: Immunoglobulin-like domain-containing receptor 2

Regulation collected from pathway and interaction resources:
1. CRTAM (Cytotoxic and regulatory T-cell molecule) acts on ILDR2 [Cellinker; PMID 32589946]
2. CSF2RB (Cytokine receptor common subunit beta) acts on ILDR2 [Cellinker; PMID 32589946]
3. FLT4 (Vascular endothelial growth factor receptor 3) acts on ILDR2 [Cellinker; PMID 32589946]
4. IGSF21 (Immunoglobulin superfamily member 21) acts on ILDR2 [Cellinker; PMID 32589946]
5. AR (Androgen receptor) regulates transcription of ILDR2 [HTRIdb; PMID 20610535]

Intercellular roles and location: adhesion, cell adhesion, intracellular, plasma membrane, receptor, tight junction, transmembrane, transmembrane predicted